Biosynthesis of azasperpyranone A, azasperpyranone B, azasperpyranone C, azasperpyranone D and 4 more in Aspergillus terreus NIH2624

Organism: Aspergillus terreus NIH2624 (NCBI taxon 341663)
Biosynthetic class: PKS
Locus: CH476604.1, positions 647421-697593
Annotation: completeness unknown, quality questionable.

Compounds
- azasperpyranone A: bioactivity: antitumor at 12.35 micromolar
- azasperpyranone B
- azasperpyranone C: bioactivity: antitumor at 3.23 micromolar
- azasperpyranone D: bioactivity: antitumor at 9.91 micromolar
- azasperpyranone E
- azasperpyranone F: bioactivity: antitumor at 3.13 micromolar
- azasperpyranone G
- azasperpyranone H

Genes, in cluster order
- ATEG_07656 (EAU31918.1; 249 aa, - strand): predicted protein
- ATEG_07657 (EAU31919.1; 222 aa, - strand): hypothetical protein
- ATEG_07658 (EAU31920.1; 703 aa, - strand): conserved hypothetical protein
- ATEG_07659 (EAU31921.1; 2611 aa, + strand): hypothetical protein. predicted role: biosynthetic; domain order PKS_KS(Iterative-KS) - PKS_AT - PKS_DH - cMT - PKS_ER - PKS_KR - PKS_PP
- ATEG_07660 (EAU31922.1; 481 aa, - strand): conserved hypothetical protein. predicted role: biosynthetic, additional
- ATEG_07661 (EAU31923.1; 2737 aa, - strand): hypothetical protein. predicted role: biosynthetic; domain order SAT - PKS_KS(Iterative-KS) - PKS_AT - PP-binding - cMT - TD
- ATEG_07662 (EAU31924.1; 435 aa, - strand): conserved hypothetical protein. predicted role: biosynthetic, additional; domains DAO
- ATEG_07663 (EAU31925.1; 255 aa, + strand): conserved hypothetical protein
- ATEG_07664 (EAU31926.1; 563 aa, + strand): conserved hypothetical protein. predicted role: transport
- ATEG_07665 (EAU31927.1; 381 aa, - strand): conserved hypothetical protein. predicted role: biosynthetic, additional; domain order PKS_ER
- ATEG_07666 (EAU31928.1; 545 aa, + strand): conserved hypothetical protein
- ATEG_07667 (EAU31929.1; 597 aa, + strand): conserved hypothetical protein
- ATEG_07668 (EAU31930.1; 114 aa, - strand): predicted protein
- ATEG_07669 (EAU31931.1; 268 aa, - strand): predicted protein
- ATEG_07670 (EAU31932.1; 548 aa, - strand): predicted protein. predicted role: biosynthetic, additional
- ATEG_07671 (EAU31933.1; 387 aa, + strand): predicted protein

References: PMID 31908094, doi:10.1002/anie.201915514